3-phenoxybenzylalcohol
Chrysemys picta, Comparative Toxicogenomics Database, MeSH C064809

Interactions in context:
- 3-phenoxybenzylalcohol inhibits the reaction [[6-fluorotestosterone co-treated with Norgestrel] binds to and results in increased activity of AR protein] (PMID 33049310)
- 3-phenoxybenzylalcohol binds to and results in increased activity of ESR1 protein (PMID 33049310)
